MetaCyc pathway: capsidiol biosynthesis

9 reactions in ModelSEED biochemistry, ordered through shared intermediates.

1. rxn16418 | (2E,6E)-farnesyl-diphosphate diphosphate-lyase [(+)-5-epiaristolochene-forming] | Farnesyldiphosphate => PPi + 5-Epiaristolochene | EC 4.2.3.61
2. rxn24012 | 5-epiaristolochene 1-hydroxylase | NADPH + O2 + H+ + 5-Epiaristolochene => H2O + NADP + 1beta-hydroxy-5-epiaristolochene | EC 1.14.13.-
3. rxn24014 | 3-deoxycapsidiol 3-hydroxylase | NADPH + O2 + H+ + 1beta-hydroxy-5-epiaristolochene => H2O + NADP + Capsidiol
4. rxn24013 | 5-epi-aristolochene 3-hydroxylase | NADPH + O2 + H+ + 5-Epiaristolochene => H2O + NADP + 1-deoxy-capsidiol
5. rxn24015 | 1-deoxycapsidiol 1-hydroxylase | NADPH + O2 + H+ + 1-deoxy-capsidiol => H2O + NADP + Capsidiol
6. rxn40651 | unnamed reaction | O2 + Reduced flavin + 1beta-hydroxy-5-epiaristolochene <=> H2O + H+ + Capsidiol + Flavin
7. rxn43552 | unnamed reaction | O2 + 5-Epiaristolochene + Reduced flavin <=> H2O + H+ + Flavin + 1-deoxy-capsidiol
8. rxn47043 | unnamed reaction | O2 + Reduced flavin + 1-deoxy-capsidiol <=> H2O + H+ + Capsidiol + Flavin
9. rxn45318 | unnamed reaction | O2 + 5-Epiaristolochene + Reduced flavin <=> H2O + H+ + Flavin + 1beta-hydroxy-5-epiaristolochene

Classes: Terpenoid Phytoalexin Biosynthesis; Sesquiterpenoid Biosynthesis; Phytoalexin Biosynthesis; Terpenoid Biosynthesis; Secondary Metabolite Biosynthesis